Organism: Homo sapiens
Assembly: Heterotrimer.

Components:
1. COL6A1 (Collagen alpha-1(VI) chain, UniProt P12109), 1 copy
2. COL6A2 (Collagen alpha-2(VI) chain, UniProt P12110), 1 copy
3. COL6A3 (Collagen alpha-3(VI) chain, UniProt P12111), 1 copy

Reactome: R-HSA-381923
Evidence: biological system reconstruction evidence based on inference from background scientific knowledge used in manual assertion (ECO:0005547)
References: PMID 17876790, PMID 1916105

Complex: Collagen type VI trimer
Complex Portal accession: CPX-1736
Also called: Type VI collagen

May play a role as an interface between the main collagen fibril network and the cells.

Properties: Forms a short triple helical domain, containing a single cysteine/chain, with prominent globular ends. It dimerises by antiparallel association and tetramerises by lateral association of dimers. The association of tetramers is via their extremities which forms beaded filaments.

Gene Ontology: collagen type VI trimer (GO:0005589); extracellular matrix structural constituent (GO:0005201)